Operon: ytfB
Organism: Escherichia coli K-12 MG1655
Source: RegulonDB 14.5
Location: 4428079-4428717, reverse strand
Promoter sequences: the transcription start is the capital letter

Genes in order:
1. ytfB (b4206): cell division protein YtfB

Transcription units:
- ytfB, from promoter ytfBp, start -102 from ytfB, sequence tgggtaaaactttgtcgcgggaatgatgacaaatcccagggaaaaagaaacaatagcaatAtcccgtatgaatataataaa. Weak evidence.
